SPATS1 (Homo sapiens): relations recorded in Comparative Toxicogenomics Database

SPATS1 is affected by Resveratrol [PMID 23557933]; benzo[a]pyrene [PMID 27901495]; bis(2-ethylhexyl) phthalate [PMID 31163220]; cadmium atom [PMID 35301059]; carbamazepine [PMID 25979313]; copper(II) sulfate [PMID 19549813]; fulvestrant [PMID 31601247]; indometacin [PMID 17401462].